N(7)-methylguanine-tRNA biosynthesis in Caulobacter vibrioides (strain ATCC 19089 / CIP 103742 / CB 15) (Caulobacter crescentus)

Class: tRNA modification

Member: tRNA (guanine-N(7)-)-methyltransferase, gene trmB (CC_0049), UniProt P58088, EC 2.1.1.33
  guanosine(46) in tRNA + S-adenosyl-L-methionine = N(7)-methylguanosine(46) in tRNA + S-adenosyl-L-homocysteine [RHEA:42708]
  Function: Catalyzes the formation of N(7)-methylguanine at position 46 (m7G46) in tRNA.
  Evidence for the pathway: by sequence model
